Reaction: Epinorgalanthamine = dopamine
Not balanced or not checked.
Compounds:
- Epinorgalanthamine (MNXM10712; chebi:31543), C11H15NO3, charge 0, SMILES COC1=C(OC)C(O)=C2CNCCC2=C1
- dopamine (MNXM205; chebi:59905), C8H12NO2, charge 1, SMILES [NH3+]CCC1=CC=C(O)C(O)=C1

The same reaction in each source database:
- KEGG: Dopamine <=> Anhalamine
- ModelSEED: Dopamine = Anhalamine

Names: R08445

Source identifiers: KEGG R08445, ModelSEED rxn12091
MetaNetX MNXR111990
